Events in order:
1. Molecular initiating event: Inhibition, 5α-reductase [molecular level]
2. Key event: Decrease, dihydrotestosterone (DHT) levels [tissue level]
3. Key event: Decrease, androgen receptor activation [tissue level]
4. Key event: Altered, Transcription of genes by the androgen receptor [tissue level]
5. Adverse outcome: Hypospadias, increased [organ level]

Causal links:
- Inhibition, 5α-reductase leads to Decrease, dihydrotestosterone (DHT) levels (adjacent, evidence high)
- Decrease, dihydrotestosterone (DHT) levels leads to Decrease, androgen receptor activation (adjacent, evidence high)
- Decrease, androgen receptor activation leads to Altered, Transcription of genes by the androgen receptor (adjacent, evidence high)
- Decrease, androgen receptor activation leads to Hypospadias, increased (non-adjacent, evidence high)

Prototypical stressors: Finasteride

Taxa (evidence): human (high), rat (high), mouse (moderate)
Life stages: Foetal (high)
Sex: Male (high)

Name: 5α-reductase inhibition leading to hypospadias in male (mammalian) offspring
Adverse outcome pathway 571, AOP-Wiki. Short name: 5α-reductase inhibition leading to hypospadias

Abstract:
This AOP links in utero inhibition of 5α-reductase with hypospadias in male offspring. Hypospadias is a common reproductive disorder with a prevalence of up to ~1/125 newborn boys, though with high inter-country variability (Leunbach et al., 2025; Paulozzi, 1999). Developmental exposure to endocrine disrupting chemicals is suspected to contribute to some cases of hypospadias (Mattiske & Pask, 2021). Hypospadias can be indicative of fetal disruptions to male reproductive development, and is associated with short anogenital distance and cryptorchidism (Skakkebaek et al., 2016). Thus, hypospadias is included as a genital abnormality in OECD test guidelines (TG) for developmental and reproductive toxicity (TG 414, 416, 421/422, and 443; (OECD, 2016b, 2016a, 2018a, 2018b, 2021)), as both a measurement of adverse reproductive effects and a direct clinical adverse outcome.
5α-reductase is an enzyme that converts testosterone to dihydrotestosterone (DHT). In normal male reproductive development, DHT activates the androgen receptor (AR) in peripheral reproductive tissues to drive differentiation of the male phenotype, including development of the penis. While testosterone also acts directly at the AR, DHT is 5-10 times more potent, and in peripheral tissues, conversion to DHT is necessary for proper masculinization (Amato et al., 2022; Davey & Grossmann, 2016). This AOP delineates the evidence that inhibition of 5α-reductase reduces DHT levels and consequently AR activation, thereby disrupting penis development and causing hypospadias. The AOP is supported by in vitro experiments upstream of AR activation and by in vivo and human case studies downstream of AR activation. Downstream of a reduction in AR activation, the molecular mechanisms of hypospadias development are not fully delineated, highlighting a knowledge gap in this AOP. Thus, the AOP has potential for inclusion of additional KEs and elaboration of molecular causality links, once these are established. Given that hypospadias is both a clinical and toxicological endpoint, this AOP is considered highly relevant in a regulatory context.

Background:
This AOP is a part of an AOP network for reduced androgen receptor activation causing hypospadias in male offspring. The other AOPs in this network are AOP-477 (‘Androgen receptor antagonism leading to hypospadias in male (mammalian) offspring’), and AOP-570 (‘Decreased testosterone synthesis leading to hypospadias in male (mammalian) offspring’). The purpose of the AOP network is to organize the well-established evidence for anti-androgenic mechanisms-of-action leading to hypospadias, thus informing predictive toxicology and identifying knowledge gaps for investigation and method development.
This work received funding from the European Food and Safety Authority (EFSA) under Grant agreement no. GP/EFSA/PREV/2022/01 and from the Danish Environmental Protection Agency under the Danish Center for Endocrine Disrupters (CeHoS).

Development strategy:
The OECD AOP Developer’s Handbook was followed alongside pragmatic approaches (Svingen et al., 2021).
KEs and upstream KER1880 (‘inhibition, 5α-reductase leads to decrease, DHT levels’), KER-1935 (‘decrease, DHT levels leads to decrease, AR activation’), and KER-2124 (‘decrease, AR activation leads to altered, transcription of genes by AR’) were considered canonical knowledge and part of an upstream anti-androgenic network developed using mainly key review articles (Draskau et al., 2024). The non-adjacent KER-2828 linking reduced AR activation with hypospadias was developed using a systematic weight-of-evidence approach, following methodology outlined in (Holmer et al., 2024). Articles were retrieved by literature searches in PubMed and Web of Science and extensive screening using pre-defined inclusion and exclusion criteria. Evaluation of methodological reliability of in vivo animal studies was performed using the Science in Risk Assessment and Policy (SciRAP) online tool. As there are currently no in vivo methods to measure AR activation in mammals, six chemicals with known anti-androgenic mechanisms-of-action were chosen for the empirical evidence for this KER. To supplement the in vivo toxicity studies, human case studies and epidemiologic studies were included in the KER. These studies were not systematically evaluated for reliability but served as supporting evidence.
Regarding the inclusion of KEs and KERs, the rationale for the upstream anti-androgenic network is detailed in (Draskau et al., 2024). The link between the upstream network, more specifically KE-286 (‘altered, transcription of genes by AR’), and AO-2082 (‘hypospadias’) likely contains a tissue-specific KE that has not been developed, as sufficient evidence is not yet available. Thus currently, the strongest evidence linking the upstream anti-androgenic network to hypospadias is captured by KER-2828.

Regulatory relevance (Hypospadias, increased):
In the OECD guidelines for developmental and reproductive toxicology, several test endpoints include examination of structural abnormalities with special attention to the organs of the reproductive system. These are: Test No. 414 ‘Prenatal Developmental Toxicity Study’ (OECD, 2018a); Test No. 416 ‘Two-Generation Reproduction Toxicity’ (OECD, 2001) and Tests No. 421/422 ‘Reproduction/Developmental Toxicity Screening Test’ (OECD, 2016a, 2016b). In Test No. 443 ‘Extended One-Generation Reproductive Toxicity Study’ (OECD, 2018b), hypospadias is specifically mentioned as a genital abnormality to note.

Domain of applicability:
Although the upstream part of the AOPN has a broad applicability domain, the overall AOPN is considered only applicable to male mammals during fetal life, restricted by the applicability of KER-2828 (‘Decrease, AR activation leads to hypospadias’). The term hypospadias is mainly used for describing malformation of the male, and not female, external genitalia. Some studies refer to hypospadias in females, but these have not been reported to be caused by exposure to 5α-reductase inhibitors, and the mechanisms behind these malformations are likely different from the mechanisms in males (Greene, 1937; Stewart et al., 2018). The genital tubercle is programmed by androgens to differentiate into a penis in fetal life in the masculinization programming window, followed by the morphologic differentiation (Welsh et al., 2008). In humans, hypospadias is diagnosed at birth and can also often be observed in rats and mice at this time point, although the rodent penis does not finish developing until a few weeks after birth (Baskin & Ebbers, 2006; Sinclair et al., 2017). The disruption to androgen programming leading to hypospadias thus take place during fetal life, but the AO is best detected postnatally. Specifically, the masculinization programming window (~gestational days (GD) 16-20 in rat, presumably gestational weeks (GW)8-14 in humans) is the primary fetal window of applicability, but effects outside of this window in fetal life, after androgen production has started, cannot be excluded. Regarding taxonomic applicability, hypospadias has mainly been identified in rodents and humans, and the evidence in this AOP is almost exclusively from these species. It is, however, biologically plausible that the AOP is applicable to other mammals as well, given the conserved role of androgens in mammalian reproductive development, and hypospadias has been observed in many domestic animal and wildlife species, albeit not coupled to 5α-reductase inhibition.

Essentiality of the key events:
Event | Evidence | Uncertainties and inconsistencies
MIE-1617 Inhibition, 5α-reductase (high) | Biological plausibility provides strong support for the essentiality of this event, as DHT (produced by 5α-reductase) is one of the primary drivers of penis development. In utero exposure to the 5α-reductase inhibitor finasteride can cause hypospadias in male rats (Clark et al., 1993) Human case studies of 5α-reductase deficiency support the essentiality of this KE, as mutations in 5α-reductase can cause low DHT levels and associated hypospadias in males (Robitaille & Langlois, 2020). See also Table 4 in KER-2828 listing disruptions of AR activity associated with hypospadias in humans. | In the human case studies, DHT is only measured postnatally and not in fetal life.
KE-1613 Decrease, DHT levels (moderate) | Biological plausibility provides strong support for the essentiality of this event, as DHT is a ligand of the AR and one of the primary drivers of penis development. Indirect evidence of impact of decreased DHT levels (KE-1613) on AR activation in vivo (KE-1614) comes from the fact that androgen deprivation is used as treatment for prostate cancer, including 5α-reductase inhibitors, to reduce DHT levels and cancer growth (Aggarwal et al., 2010) Moreover, indirect evidence of impact of decreased DHT levels (KE-1613) on AR activation in vitro comes from increasing concentrations of DHT leading to increasing AR activation in vitro in AR reporter gene assays (OECD, 2023; Williams et al., 2017) In patients with 5α-reductase deficiency, DHT levels are reduced and hypospadias is frequently observed, as listed in Table 4 in KER-2828. | In the human case studies, DHT is only measured postnatally and not in fetal life, As hypospadias is a congenital malformation, it cannot be “reversed” by postnatal DHT treatment.
KE-1614 Decrease, AR activation (moderate) | Biological plausibility provides strong support for the essentiality of this event, as AR activation is critical for normal penis development. Conditional or full knockout of Ar in mice results in partly or full sex-reversal of males, including a female-like urethral opening (Willingham et al., 2006; Yucel et al., 2004; Zheng et al., 2015). Human subjects with AR mutations may also have associated hypospadias (as listed in Table 4 in KER-2828). |
KE-286 Altered, transcription of genes by AR (moderate) | Biological plausibility provides support for the essentiality of this event. AR is a nuclear receptor and transcription factor regulating transcription of genes, and androgens, acting through AR, are essential for normal male penis development. Genomic AR signaling is necessary and possibly sufficient to drive penis differentiation (Cunha et al., 2021) Known AR-responsive genes active in normal penis development have been thoroughly reviewed (Amato et al., 2022). | There are currently no AR-responsive genes proved to be causally involved in hypospadias, and it is known that the AR can also signal through non-genomic actions, though these alone are not sufficient for penis differentiation –and genomic AR signaling is necessary for penis development (Cunha et al., 2021; Leung & Sadar, 2017).
Event | Direct evidence | Indirect evidence | Contradictory evidence | Overall essentiality assessment
MIE 1617 | *** | | | High
KE 1613 | * | ** | | Moderate
KE 1614 | ** | | | Moderate
KE 286 | ** | * | | Moderate

Weight of evidence:
The confidence in each of the KERs comprising the AOP are judged as high, with both high biological plausibility and high confidence in the empirical evidence. The mechanistic link between KE-286 (‘altered, transcription of genes by AR’) and AO-2082 (‘hypospadias’) is not established, but given the high confidence in the KERs including the non-adjacent KER-2828 linking to the AO, the overall confidence in the AOP is judged as high.
KER | Biological Plausibility | Empirical Evidence | Rationale
KER-1880 Inhibition, 5α-reductase leads to decrease, DHT levels | High | High (canonical) | It is well established that 5α-reductase converts testosterone to DHT. In vitro, in vivo and human studies with 5α-reductase inhibitors have shown dose-dependent decreases in formation of DHT (Draskau et al., 2024).
KER-1935 Decrease, DHT levels leads to decrease, AR activation | High | High (canonical) | It is well established that DHT activates the AR. Direct evidence for this KER is not possible since KE-1614 can currently not be measured and is considered an in vivo effect. Indirect evidence using proxy read-outs of AR activation, either in vitro or in vivo strongly supports the relationship (Draskau et al., 2024).
KER-2124 Decrease, AR activation leads to altered, transcription of genes by AR | High | High (canonical) | It is well established that the AR regulates gene transcription. In vivo animal studies and human genomic profiling show tissue-specific changes to gene expression upon disruption of AR (Draskau et al., 2024).
KER-2828 Decrease, AR activation leads to hypospadias | High | High | It is well established that AR drives penis differentiation. Numerous in vivo toxicity studies and human case studies indirectly show that decreased AR activation leads to hypospadias, with few inconsistencies. The empirical evidence moderately supports temporal concordance for the KER. It should be recognized that the upstream KE-1614 cannot currently be measured directly (in vivo). Instead, empirical evidence was therefore collected for substances known to affect upstream events. This limitation is not considered to lower the strength of the evidence in this case.

Known modulating factors:
Modulating factor (MF) | Influence or Outcome | KER(s) involved
Genotype | Extended CAG repeat length in AR is associated with reduced AR activity (Chamberlain et al., 1994; Tut et al., 1997). This MF could initiate the AOP at lower stressor doses. | KER-1935, KER-2124, KER-2828
Androgen deficiency syndrome | Low circulating testosterone levels due to hypogonadism (Bhasin et al., 2010). This MF could lower availability of testosterone for conversion by 5α-reductase and thus initiate the AOP at lower stressor doses. | KER-1935

Quantitative considerations:
The quantitative understanding of this AOP is judged as low.

References:
Aggarwal, S., Thareja, S., Verma, A., Bhardwaj, T. R., & Kumar, M. (2010). An overview on 5α-reductase inhibitors. Steroids, 75(2), 109–153. https://doi.org/10.1016/j.steroids.2009.10.005
Amato, C. M., Yao, H. H.-C., & Zhao, F. (2022). One Tool for Many Jobs: Divergent and Conserved Actions of Androgen Signaling in Male Internal Reproductive Tract and External Genitalia. Frontiers in Endocrinology, 13, 910964. https://doi.org/10.3389/fendo.2022.910964
Baskin, L., & Ebbers, M. (2006). Hypospadias: Anatomy, etiology, and technique. Journal of Pediatric Surgery, 41(3), 463–472. https://doi.org/10.1016/j.jpedsurg.2005.11.059
Bhasin, S., Cunningham, G. R., Hayes, F. J., Matsumoto, A. M., Snyder, P. J., Swerdloff, R. S., & Montori, V. M. (2010). Testosterone Therapy in Men with Androgen Deficiency Syndromes: An Endocrine Society Clinical Practice Guideline. The Journal of Clinical Endocrinology & Metabolism, 95(6), 2536–2559. https://doi.org/10.1210/jc.2009-2354
Chamberlain, N. L., Driver, E. D., & Miesfeld, R. L. (1994). The length and location of CAG trinucleotide repeats in the androgen receptor N-terminal domain affect transactivation function. Nucleic Acids Research, 22(15), 3181–3186. https://doi.org/10.1093/nar/22.15.3181
Clark, R. L., Anderson, C. A., Prahalada, S., Robertson, R. T., Lochry, E. A., Leonard, Y. M., Stevens, J. L., & Hoberman, A. M. (1993). Critical Developmental Periods for Effects on Male Rat Genitalia Induced by Finasteride, a 5α-Reductase Inhibitor. Toxicology and Applied Pharmacology, 119(1), 34–40. https://doi.org/10.1006/taap.1993.1041
Cunha, G. R., Cao, M., Derpinghaus, A., Baskin, L. S., Cooke, P., & Walker, W. (2021). Cornification and classical versus nonclassical androgen receptor signaling in mouse penile/preputial development. Differentiation, 121, 1–12. https://doi.org/10.1016/j.diff.2021.08.002
Davey, R. A., & Grossmann, M. (2016). Androgen Receptor Structure, Function and Biology: From Bench to Bedside. The Clinical Biochemist. Reviews, 37(1), 3–15.
Draskau, M., Rosenmai, A., Bouftas, N., Johansson, H., Panagiotou, E., Holmer, M., Elmelund, E., Zilliacus, J., Beronius, A., Damdimopoulou, P., van Duursen, M., & Svingen, T. (2024). Aop Report: An Upstream Network for Reduced Androgen Signalling Leading to Altered Gene Expression of Ar Responsive Genes in Target Tissues. Environ Toxicol Chem, (In Press).
Greene, R. R. (1937). Production of Experimental Hypospadias in the Female Rat. Proceedings of the Society for Experimental Biology and Medicine, 36(4), 503–506. https://doi.org/10.3181/00379727-36-9287P
Holmer, M. L., Zilliacus, J., Draskau, M. K., Hlisníková, H., Beronius, A., & Svingen, T. (2024). Methodology for developing data-rich Key Event Relationships for Adverse Outcome Pathways exemplified by linking decreased androgen receptor activity with decreased anogenital distance. Reproductive Toxicology, 128, 108662. https://doi.org/10.1016/j.reprotox.2024.108662
Leunbach, T. L., Berglund, A., Ernst, A., Hvistendahl, G. M., Rawashdeh, Y. F., & Gravholt, C. H. (2025). Prevalence, Incidence, and Age at Diagnosis of Boys With Hypospadias: A Nationwide Population-Based Epidemiological Study. Journal of Urology, 213(3), 350–360. https://doi.org/10.1097/JU.0000000000004319
Leung, J. K., & Sadar, M. D. (2017). Non-Genomic Actions of the Androgen Receptor in Prostate Cancer. Frontiers in Endocrinology, 8. https://doi.org/10.3389/fendo.2017.00002
Mattiske, D. M., & Pask, A. J. (2021). Endocrine disrupting chemicals in the pathogenesis of hypospadias; developmental and toxicological perspectives. Current Research in Toxicology, 2, 179–191. https://doi.org/10.1016/j.crtox.2021.03.004
OECD. (2001). Test No. 416: Two-Generation Reproduction Toxicity [OECD Guidelines for the Testing of Chemicals, Section 4]. OECD Publishing. https://doi.org/10.1787/9789264070868-en
OECD. (2016a). Test No. 421: Reproduction/Developmental Toxicity Screening Test. OECD. https://doi.org/10.1787/9789264264380-en
OECD. (2016b). Test No. 422: Combined Repeated Dose Toxicity Study with the Reproduction/Developmental Toxicity Screening Test. OECD. https://doi.org/10.1787/9789264264403-en
OECD. (2018a). Test No. 414: Prenatal Developmental Toxicity Study. OECD. https://doi.org/10.1787/9789264070820-en
OECD. (2018b). Test No. 443: Extended One-Generation Reproductive Toxicity Study. OECD. https://doi.org/10.1787/9789264185371-en
OECD. (2023). Test No. 458: Stably Transfected Human Androgen Receptor Transcriptional Activation Assay for Detection of Androgenic Agonist and Antagonist Activity of Chemicals. OECD. https://doi.org/10.1787/9789264264366-en
Paulozzi, L. J. (1999). International trends in rates of hypospadias and cryptorchidism.
Robitaille, J., & Langlois, V. S. (2020). Consequences of steroid-5α-reductase deficiency and inhibition in vertebrates. General and Comparative Endocrinology, 290, 113400. https://doi.org/10.1016/j.ygcen.2020.113400
Sinclair, A., Cao, M., Pask, A., Baskin, L., & Cunha, G. (2017). Flutamide-induced hypospadias in rats: A critical assessment. Differentiation; Research in Biological Diversity, 94, 37–57. (rayyan-427634666). https://doi.org/10.1016/j.diff.2016.12.001
Skakkebaek, N. E., Rajpert-De Meyts, E., Louis, G. M. B., Toppari, J., Andersson, A.-M., Eisenberg, M. L., Jensen, T. K., Jorgensen, N., Swan, S. H., Sapra, K. J., Ziebe, S., Priskorn, L., & Juul, A. (2016). Male Reproductive Disorders And Fertility Trends: Influences Of Environement And Genetic susceptibility. PHYSIOLOGICAL REVIEWS, 96(1), 55–97. (WOS:000370383200003). https://doi.org/10.1152/physrev.00017.2015
Stewart, M. K., Mattiske, D. M., & Pask, A. J. (2018). In utero exposure to both high- and low-dose diethylstilbestrol disrupts mouse genital tubercle development†. Biology of Reproduction, 99(6), 1184–1193. https://doi.org/10.1093/biolre/ioy142
Svingen, T., Villeneuve, D. L., Knapen, D., Panagiotou, E. M., Draskau, M. K., Damdimopoulou, P., & O’Brien, J. M. (2021). A Pragmatic Approach to Adverse Outcome Pathway Development and Evaluation. Toxicological Sciences, 184(2), 183–190. https://doi.org/10.1093/toxsci/kfab113
Tut, T. G., Ghadessy, F. J., Trifiro, M. A., Pinsky, L., & Yong, E. L. (1997). Long Polyglutamine Tracts in the Androgen Receptor Are Associated with Reduced Trans -Activation, Impaired Sperm Production, and Male Infertility 1. The Journal of Clinical Endocrinology & Metabolism, 82(11), 3777–3782. https://doi.org/10.1210/jcem.82.11.4385
Welsh, M., Saunders, P. T. K., Fisken, M., Scott, H. M., Hutchison, G. R., Smith, L. B., & Sharpe, R. M. (2008). Identification in rats of a programming window for reproductive tract masculinization, disruption of which leads to hypospadias and cryptorchidism. Journal of Clinical Investigation, 118(4), 1479–1490. https://doi.org/10.1172/JCI34241
Williams, A. J., Grulke, C. M., Edwards, J., McEachran, A. D., Mansouri, K., Baker, N. C., Patlewicz, G., Shah, I., Wambaugh, J. F., Judson, R. S., & Richard, A. M. (2017). The CompTox Chemistry Dashboard: A community data resource for environmental chemistry. Journal of Cheminformatics, 9(1), 61. https://doi.org/10.1186/s13321-017-0247-6
Willingham, E., Agras, K., Souza, A. J. de, Konijeti, R., Yucel, S., Rickie, W., Cunha, G., & Baskin, L. (2006). Steroid receptors and mammalian penile development: An unexpected role for progesterone receptor? The Journal of Urology, 176(2), 728–733. (rayyan-427634662). https://doi.org/10.1016/j.juro.2006.03.078
Yucel, S., Liu, W., Cordero, D., Donjacour, A., Cunha, G., & Baskin, L. (2004). Anatomical studies of the fibroblast growth factor-10 mutant, Sonic Hedge Hog mutant and androgen receptor mutant mouse genital tubercle. Advances in Experimental Medicine and Biology, 545, 123–148. (rayyan-427634903). https://doi.org/10.1007/978-1-4419-8995-6_8
Zheng, Z., Armfield, B., & Cohn, M. (2015). Timing of androgen receptor disruption and estrogen exposure underlies a spectrum of congenital penile anomalies. Proceedings of the National Academy of Sciences of the United States of America, 112(52), E7194-203. (rayyan-427635801). https://doi.org/10.1073/pnas.1515981112